KIAA0319: pathway-derived functional interactions
Reactome functional interaction network. Organism: Homo sapiens.

- KIAA0319 is acted on by [expression control] TFAP2A.
- KIAA0319 is functionally linked, without direction, to [same complex, shared input] AAK1, ACTR2, ACTR3, AMPH, ARPC1A, ARPC2, ARPC3, ARPC4, ARPC5, BIN1, CLTA, CLTB, CLTC, CLTCL1, CTTN, DNAJC6, DNM2, EPS15, FCHO1, FCHO2, FNBP1, FNBP1L, GAK, GAPVD1, HIP1, HIP1R, HSPA8, ITSN1, NECAP1, OCRL, PACSIN2, PIK3C2A, RAB5A, REPS1, SGIP1, SH3GL2, SNX9, SYNJ1, SYNJ2, TRIP10, WASL.
- KIAA0319 is inhibited by (-) [inhibition, same complex, shared input] AP2A1, AP2A2, AP2B1, AP2M1, AP2S1.